Target: CCDC158
Organism: Homo sapiens
Identifier: Q5M9N0
Protein name: Coiled-coil domain-containing protein 158

Regulation collected from pathway and interaction resources:
1. AR (Androgen receptor) regulates transcription of CCDC158 [HTRIdb; PMID 20610535]
2. E2F4 (Transcription factor E2F4) regulates transcription of CCDC158 [HTRIdb; PMID 17531812]
3. FOXP3 (Forkhead box protein P3) regulates transcription of CCDC158 [HTRIdb; PMID 20554955]
4. Binding partners, no direction known: GPSM1 [HPRD, SPIKE; PMID 16189514]; NAGK [HPRD, SPIKE; PMID 16189514]; SH3GLB2 [HPRD, SPIKE; PMID 16189514]

Intercellular roles and location: intracellular